A compound

## Properties
- Formula: C42H70O35
- Exact mass: 1134.3698
- Mol weight: 1134.98

The compound described above: beta-Cyclodextrin
KEGG compound C13183

## Comment
- Same as: D02401

## Cross-references
- CAS: 7585-39-9
- PubChem: 585247
- PDB-CCD: BCD[PDBj]
- NIKKAJI: J245.583H
